Organism: Pectobacterium atrosepticum (strain SCRI 1043 / ATCC BAA-672) (Erwinia carotovora subsp. atroseptica)

Sub-pathway: L-seryl-tRNA(Sec) from L-serine and tRNA(Sec)
Step 1 of 1: Serine--tRNA ligase, gene serS (ECA2644), UniProt Q6D3V0, EC 6.1.1.11
  tRNA(Ser) + L-serine + ATP = L-seryl-tRNA(Ser) + AMP + diphosphate + H(+) [RHEA:12292]
  tRNA(Sec) + L-serine + ATP = L-seryl-tRNA(Sec) + AMP + diphosphate + H(+) [RHEA:42580]
  Location: Cytoplasm
  Evidence for the pathway: by sequence model

Pathway: selenocysteinyl-tRNA(Sec) biosynthesis (aminoacyl-trna biosynthesis) in Pectobacterium atrosepticum (strain SCRI 1043 / ATCC BAA-672) (Erwinia carotovora subsp. atroseptica).
